One subsystem of Model Exported from COBRA Toolbox (BioModels MODEL2408040004), a genome-scale metabolic model of an unnamed organism: 4 reactions and 5 genes.

1. GAL1, EC 2.7.1.11
   Adenosine 5'-triphosphate + D-Tagatose 6-phosphate ⇌ Adenosine 5'-diphosphate + D-Tagatose 1,6-bisphosphate  (cytoplasm)
   Genes: COBRAProtein25 [MELS_1875]

2. GAL2, EC 5.1.3.2
   UDP-D-galactose ⇌ UDP-D-glucose  (cytoplasm)
   Genes: COBRAProtein97 [MELS_0200]

3. GAL3, EC 2.7.7.9
   3 Hydron + Pyrophosphate + UDP-D-glucose → alpha-D-Glucose 1-phosphate + Uridine 5'-triphosphate  (cytoplasm)
   Genes: COBRAProtein98 [MELS_1219] or COBRAProtein99 [MELS_1983]

4. GAL4, EC 5.4.2.2
   alpha-D-Glucose 1-phosphate ⇌ alpha-D-Glucose 6-phosphate  (cytoplasm)
   Genes: COBRAProtein92 [MELS_1912]

Genes: COBRAProtein25, COBRAProtein97, COBRAProtein98, COBRAProtein99, COBRAProtein92

Subsystem: Galactose metabolism